MNXR195074: SARS coronavirus main proteinase

Reaction: SGFRK(QXL520)-NH2 (MNXM1137386) + 5-FAM-TSATLQ (MNXM1137387) = 5-FAM-TSATLQSGFRK(QXL520)-NH2 (MNXM1137388) + H2O (WATER)
Not balanced or not checked.
Compounds:
- SGFRK(QXL520)-NH2 (MNXM1137386; sabiorkM:31912)
- 5-FAM-TSATLQ (MNXM1137387; sabiorkM:31913)
- 5-FAM-TSATLQSGFRK(QXL520)-NH2 (MNXM1137388; sabiorkM:31914)
- H2O (WATER; mnx:WATER), H2O, charge 0, SMILES [H]O[H]
EC numbers: 3.4.22.69 (SARS coronavirus main proteinase)

The same reaction in each source database:
- SABIO-RK 15676: H2O + 5-FAM-TSATLQSGFRK(QXL520)-NH2 = SGFRK(QXL520)-NH2 + 5-FAM-TSATLQ
